SufR regulon
Synechocystis sp. PCC 6803, RegPrecise 3

Biological process: Iron-sulfur cluster biogenesis
Effector: Iron-sulfur cluster redox state
Regulator family: [Other]
Regulator locus tag: sll0088
Regulog: SufR - Cyanobacteria
Regulator type: Transcription factor
Regulation mode: repressor
Size: 6 genes in 3 operons
Method: comparative genomics reconstruction; positions are relative to the first gene's start codon

Regulated operons:
Operon sufR
  Sites: TAAAACAACAGGTAAGTTGTTTTA at -163 (score 5.6); ATTAGCAACCCGATTGTTGTCAAA at -123 (score 5.6)
  sufR (sll0088): Iron-sulfur cluster biogenesis regulator SufR in Cyanobacteria
Operon nifJ
  Site: AAAAACAATCTTGACGTTGTTTAA at -172 (score 4.9)
  nifJ (sll0741): Pyruvate oxidoreductase
Operon sufB-sufC-sufD-sufS
  Site: TAAAACAACTTACCTGTTGTTTTA at -116 (score 5.3)
  sufB (slr0074): Iron-sulfur assembly protein
  sufC (slr0075): Iron-sulfur assembly ATPase
  sufD (slr0076): Iron-sulfur assembly protein
  sufS (slr0077): Cysteine desulfurase (EC 2.8.1.7)
